Structure of the filaments containing Septins 7/9b/11 and Jun N-terminal kinase signaling pathway
Structure and function of Septin 9 and its role in human malignant tumors. Jie Sun, et al. World J Gastrointest Oncol. 2020 Jun 15;12(6):619-631. PMC7340996, F2

Structure of the filaments containing Septins 7/9b/11 and Jun N-terminal kinase signaling pathway. A: Structure of the filaments containing Septins 7/9b/11; B: Regulatory mechanism of Septin 9 in the development and progression of malignant tumors. HIF-1: Hypoxia inducible factor-1; JNK: Jun N-terminal kinase; EMT: Epithelial-mesenchymal transformation; MLL: Mixed-lineage leukemia.

Candidate Homo sapiens genes, from OCR of the figure and alias matching: SEPTIN7, SEPTIN11, SEPTIN9
